One subsystem of iCN718, a genome-scale metabolic model of Acinetobacter baumannii AYE: 11 reactions and 11 genes.

1. Phosphopentomutase 2 (deoxyribose), EC 5.4.2.7
   2-Deoxy-D-ribose 1-phosphate <=> 2-Deoxy-D-ribose 5-phosphate  (cytosol)

2. Deoxyribose-phosphate aldolase, EC 4.1.2.4
   2-Deoxy-D-ribose 5-phosphate => Acetaldehyde + Glyceraldehyde 3-phosphate  (cytosol)

3. Transketolase, EC 2.2.1.1
   Alpha-D-Ribose 5-phosphate + D-Xylulose 5-phosphate <=> Glyceraldehyde 3-phosphate + Sedoheptulose 7-phosphate  (cytosol)
   Genes: ABAYE_RS10795 or (ABAYE_RS14080 and ABAYE_RS14085)

4. Transketolase, EC 2.2.1.1
   D-Erythrose 4-phosphate + D-Xylulose 5-phosphate <=> D-Fructose 6-phosphate + Glyceraldehyde 3-phosphate  (cytosol)
   Genes: ABAYE_RS10795 or (ABAYE_RS14080 and ABAYE_RS14085)

5. Transaldolase, EC 2.2.1.2
   Glyceraldehyde 3-phosphate + Sedoheptulose 7-phosphate <=> D-Erythrose 4-phosphate + D-Fructose 6-phosphate  (cytosol)
   Genes: ABAYE_RS07915

6. Phosphopentomutase, EC 5.4.2.7, 5.4.2.2
   Alpha-D-Ribose 1-phosphate <=> Alpha-D-Ribose 5-phosphate  (cytosol)
   Genes: ABAYE_RS14575 or ABAYE_RS18855

7. Ribose-5-phosphate isomerase, EC 5.3.1.6
   Alpha-D-Ribose 5-phosphate <=> D-Ribulose 5-phosphate  (cytosol)
   Genes: ABAYE_RS08575

8. Ribulose 5-phosphate 3-epimerase, EC 5.1.3.1
   D-Ribulose 5-phosphate <=> D-Xylulose 5-phosphate  (cytosol)
   Genes: ABAYE_RS15510

9. Gluconokinase, EC 2.7.1.12
   ATP C10H12N5O13P3 + D-Gluconate => 6-Phospho-D-gluconate + ADP C10H12N5O10P2 + H+  (cytosol)
   Genes: ABAYE_RS16310

10. 6-phosphogluconate dehydratase, EC 4.2.1.12
   6-Phospho-D-gluconate => 2-Dehydro-3-deoxy-D-gluconate 6-phosphate + H2O  (cytosol)
   Genes: ABAYE_RS16325

11. 2-dehydro-3-deoxy-phosphogluconate aldolase, EC 4.1.2.14, 4.1.2.55
   2-Dehydro-3-deoxy-D-gluconate 6-phosphate => Glyceraldehyde 3-phosphate + Pyruvate  (cytosol)
   Genes: ABAYE_RS16320

Subsystem: Pentose phosphate pathway